Reaction: N-formyl-L-methioninate (MNXM1092980) + H2O (WATER) = formate (MNXM39) + L-methionine (MNXM738804)
Not balanced or not checked.

The same reaction in each source database:
- BiGG: Formate + L-Methionine = H2O H2O + N-formyl-L-methioninate

Names: FORMYLMETHIONINE-DEFORMYLASE-RXN

Source identifiers: BiGG FMETDF_1
MetaNetX MNXR157454
